BIRC3: innate immunity interactions
Curated in InnateDB. Organism: Homo sapiens.

- BCL3 interacts with BIRC3 (physical association; BCL3 dna, BIRC3 dna). chromatin immunoprecipitation assay, lymphocyte, T-lymphocyte cell line, PMID 25089799
- BIRC3 interacts with BIRC3 (ubiquitination; BIRC3 as enzyme, BIRC3 as enzyme target). ubiquitination reaction, kidney cell line, PMID 15078891
- BIRC3 interacts with CASP3 (physical association). coimmunoprecipitation, epithelial cell, cervical cancer cell line, PMID 17069460; affinity chromatography technology, PMID 17069460
- BIRC3 interacts with IKBKB (physical association; BIRC3 dna). chromatin immunoprecipitation assays, PMID 15494311; cross-linking study, PMID 15494311
- BIRC3 interacts with MAVS (physical association). coimmunoprecipitation, epithelial cell, embryonic kidney cell line, PMID 20097753; affinity chromatography technology, PMID 20097753
- BIRC3 interacts with RIPK1 (physical association). coimmunoprecipitation, epithelial cell, breast adenocarcinoma cell line, PMID 18570872; affinity chromatography technology, PMID 18570872; affinity chromatography technology, PMID 21931591; affinity chromatography technology, PMID 23972990
- BIRC3 interacts with RXRA (physical association; BIRC3 dna). chromatin immunoprecipitation assay, epithelial cell, medullary breast carcinoma cell, PMID 20102612
- BIRC3 interacts with TRAF3 (physical association). coimmunoprecipitation, epithelial cell, embryonic kidney cell line, PMID 20097753; affinity chromatography technology, PMID 20097753; affinity chromatography technology, PMID 23524849
- BIRC3 interacts with Traf2 (physical association). anti tag coimmunoprecipitation, epithelial cell, embryonic kidney cell line, PMID 18997794
- BIRC3 interacts with UBE2D1 (physical association). anti tag coimmunoprecipitation, kidney cell line, PMID 12525502; affinity chromatography technology, PMID 12525502
- BIRC3 interacts with XIAP (physical association). coimmunoprecipitation, epithelial cell, cervical cancer cell line, PMID 17069460; affinity chromatography technology, PMID 17069460; affinity chromatography technology, PMID 24552816
- BIRC3 physically interacts with BIRC5 (physical interaction). gst pull down, PMID 15218035; pull down, PMID 15218035
- BIRC3 physically interacts with CASP9 (physical interaction). gst pull down, PMID 9545235; gst pull down, PMID 16339151; pull down, PMID 9545235; pull down, PMID 16701639; two hybrid, PMID 21988832
- BIRC3 physically interacts with CHUK (physical interaction; BIRC3 dna). chromatin immunoprecipitation assays, epithelial cell, prostate cancer cell line, PMID 15494311; cross-linking study, PMID 15494311
- BIRC3 physically interacts with DAXX (physical interaction; BIRC3 dna). chromatin immunoprecipitation assays, epithelial cell, connective tissue, PMID 16982744
- BIRC3 physically interacts with HIST3H3 (physical interaction; BIRC3 dna). chromatin immunoprecipitation assays, epithelial cell, prostate cancer cell line, PMID 15494311; cross-linking study, PMID 15494311
- BIRC3 physically interacts with TCP1 (physical interaction; BIRC3 dna). chromatin immunoprecipitation assays, epithelial cell, prostate cancer cell line, PMID 15494311
- BIRC3 physically interacts with TRAF2 (physical interaction). anti tag coimmunoprecipitation, kidney cell line, PMID 16891304; x-ray crystallography, PMID 20385093; anti tag coimmunoprecipitation, epithelial cell, embryonic kidney cell line, PMID 20385093; pull down, PMID 16282325; pull down, PMID 9384571; pull down, PMID 11907583; two hybrid, PMID 8643514; affinity chromatography technology, PMID 11907583; pull down, PMID 20385093; two hybrid, PMID 8548810; two hybrid, PMID 21988832
- BIRC3 physically interacts with UBE2D1 (physical interaction; BIRC3 dna). chromatin immunoprecipitation assays, epithelial cell, prostate cancer cell line, PMID 15494311; cross-linking study, PMID 15494311
- CASP7 physically interacts with BIRC3 (physical interaction). gst pull down, PMID 16339151; pull down, PMID 9384571; unspecified method, PMID 10862606
- COMMD1 physically interacts with BIRC3 (physical interaction). anti tag coimmunoprecipitation, kidney cell line, PMID 14685266
- Complex of 3 interactors (physical association). anti tag coimmunoprecipitation, fibroblast, PMID 18997794
- Complex of 3 interactors (ubiquitination reaction; BIRC3 as enzyme, BIRC3 as enzyme target, UBE2D1 as enzyme). enzymatic study, kidney cell line, PMID 15147886; enzymatic study, PMID 14960576
- Complex of 3 interactors (ubiquitination reaction; BIRC3 as enzyme, BIRC3 as enzyme target, UBE2E1 as enzyme). enzymatic study, PMID 14960576
- Complex of 3 interactors (ubiquitination reaction; BIRC3 as enzyme, DIABLO as enzyme target, UBE2D3 as enzyme). enzymatic study, kidney cell line, PMID 12525502
- Complex of 3 interactors (ubiquitination reaction; BIRC3 as enzyme, RIPK1 as enzyme target, UBE2D1 as enzyme). enzymatic study, kidney cell line, PMID 15147886
- Complex of 4 interactors (physical association). anti bait coimmunoprecipitation, epithelial cell, lung cancer cell line, PMID 22421964
- Complex of 4 interactors (physical association). anti tag coimmunoprecipitation, epithelial cell, embryonic kidney cell line, PMID 18997794
- Complex of 4 interactors (physical association). coimmunoprecipitation, epithelial cell, embryonic kidney cell line, PMID 24464131
- Complex of 4 interactors (physical association). pull down, epithelial cell, cervical cancer cell line, PMID 21653699
- Complex of 4 interactors (physical association). x-ray crystallography, PMID 20385093
- Complex of 5 interactors (ubiquitination reaction; BIRC3 as enzyme, BIRC3 as enzyme target, UBA1 as enzyme, UBE2N as enzyme, TMEM189-UBE2V1 as enzyme). enzymatic study, embryonic kidney cell line, PMID 18570872
- Complex of 5 interactors (ubiquitination reaction; BIRC3 as enzyme, RIPK1 as enzyme target, UBA1 as enzyme, UBE2N as enzyme, TMEM189-UBE2V1 as enzyme). enzymatic study, embryonic kidney cell line, PMID 18570872
- DIABLO physically interacts with BIRC3 (physical interaction). affinity chromatography technology, PMID 11606597; pull down, PMID 14960576; enzymatic study, PMID 12525502; enzymatic study, PMID 25065467
- EP300 physically interacts with BIRC3 (physical interaction; BIRC3 dna). chromatin immunoprecipitation assays, epithelial cell, prostate cancer cell line, PMID 15494311; cross-linking study, PMID 15494311
- HDAC3 physically interacts with BIRC3 (physical interaction; BIRC3 dna). chromatin immunoprecipitation assays, epithelial cell, prostate cancer cell line, PMID 15494311; cross-linking study, PMID 15494311
- HTRA2 physically interacts with BIRC3 (physical interaction). affinity chromatography technology, PMID 12865429; affinity chromatography technology, PMID 11606597; pull down, PMID 12865429
- NCOR2 physically interacts with BIRC3 (physical interaction; BIRC3 dna). chromatin immunoprecipitation assays, epithelial cell, prostate cancer cell line, PMID 15494311; cross-linking study, PMID 15494311
- NFKB1 physically interacts with BIRC3 (physical interaction; BIRC3 dna). chromatin immunoprecipitation assays, epithelial cell, prostate cancer cell line, PMID 15494311; electrophoretic mobility supershift assay, epithelial cell, connective tissue, PMID 16982744; cross-linking study, PMID 15494311
- RELA interacts with BIRC3 (physical association; BIRC3 dna). chromatin immunoprecipitation assay, glioblastoma cell line, PMID 21279667; chromatin immunoprecipitation assay, epithelial cell, medullary breast carcinoma cell, PMID 20102612
- RELA physically interacts with BIRC3 (physical interaction; BIRC3 dna). chromatin immunoprecipitation assays, epithelial cell, prostate cancer cell line, PMID 15494311; cross-linking study, PMID 15494311
- RELB physically interacts with BIRC3 (physical interaction; BIRC3 dna). chromatin immunoprecipitation assays, epithelial cell, connective tissue, PMID 16982744; electrophoretic mobility supershift assay, epithelial cell, connective tissue, PMID 16982744
- RIPK2 interacts with BIRC3 (physical association). pull down, PMID 19464198; anti tag coimmunoprecipitation, kidney cell line, PMID 19464198; affinity chromatography technology, PMID 19464198; affinity chromatography technology, PMID 21931591; affinity chromatography technology, PMID 9705938
- TBL1XR1 physically interacts with BIRC3 (physical interaction; BIRC3 dna). chromatin immunoprecipitation assays, epithelial cell, prostate cancer cell line, PMID 15494311
- TRAF1 physically interacts with BIRC3 (physical interaction). anti tag coimmunoprecipitation, kidney cell line, PMID 16891304; pull down, PMID 11907583; pull down, PMID 9384571; affinity chromatography technology, PMID 11907583
- TRAF6 interacts with BIRC3 (physical association). coimmunoprecipitation, epithelial cell, embryonic kidney cell line, PMID 20097753; affinity chromatography technology, PMID 20097753; affinity chromatography technology, PMID 23524849; affinity chromatography technology, PMID 24464131
- UBE2D2 interacts with BIRC3 (physical association). anti tag coimmunoprecipitation, kidney cell line, PMID 12525502
- UBE2D3 interacts with BIRC3 (physical association). anti tag coimmunoprecipitation, kidney cell line, PMID 12525502; affinity chromatography technology, PMID 12525502
- UBE2L3 interacts with BIRC3 (physical association). anti tag coimmunoprecipitation, kidney cell line, PMID 12525502; affinity chromatography technology, PMID 12525502
- Ubiquitination reaction involving MXD1 and BIRC3 (ubiquitination reaction; BIRC3 as enzyme, MXD1 as enzyme target). enzymatic study, PMID 18082613
- XAF1 physically interacts with BIRC3 (physical interaction). anti tag coimmunoprecipitation, embryonic kidney cell line, PMID 17613533
- YWHAE physically interacts with BIRC3 (physical interaction; BIRC3 dna). chromatin immunoprecipitation assays, epithelial cell, prostate cancer cell line, PMID 15494311; cross-linking study, PMID 15494311